Reaction catalysed:
- ent-sandaracopimaradien-3beta-ol + reduced [NADPH--hemoprotein reductase] + O2 = oryzalexin D + oxidized [NADPH--hemoprotein reductase] + H2O + H(+)
Rhea reactions: ent-sandaracopimaradien-3beta-ol + reduced [NADPH--hemoprotein reductase] + O2 = oryzalexin D + oxidized [NADPH--hemoprotein reductase] + H2O + H(+) (RHEA:41472)
Cofactors recorded on its proteins: heme (1)

Swiss-Prot proteins (1 in 1 organisms):
- Oryza sativa subsp. japonica (Rice): CYP76M8 (Q6YTF1)

This is EC 1.14.14.123, oryzalexin D synthase.
Other names: CYP76M8
Class: Oxidoreductases (EC 1.-.-.-) > Acting on paired donors, with incorporation or reduction of molecular oxygen. The oxygen incorporated need not be derived from O2 (EC 1.14.-.-) > With reduced flavin or flavoprotein as one donor, and incorporation of one atom of oxygen (EC 1.14.14.-)
Comments:
- A cytochrome P450 (heme-thiolate) protein isolated from Oryza sativa (rice).
- Oryzalexin D is a phytoalexin.
- Formerly EC 1.14.13.193.
